Causal activity model. Organism: Schizosaccharomyces pombe.

1. lipoyl(octanoyl) transferase activity, enabled by lip2 [GO_REF:0000033]
   O-(S-octanoylpantetheine-4-phosphoryl)serine(1-) residue (located in mitochondrial matrix) => N(6)-octanoyl-L-lysine residue (located in mitochondrial matrix) + O-(pantetheine-4'-phosphoryl)serine(1-) residue (located in mitochondrial matrix)
   occurs in: mitochondrial matrix [GO_REF:0000111]
   part of: protein lipoylation [GO_REF:0000111]
2. lipoate synthase activity, enabled by lip5 [GO_REF:0000033]
   input: N(6)-octanoyl-L-lysine residue (located in mitochondrial matrix) [GO_REF:0000033]
   occurs in: mitochondrial matrix [GO_REF:0000111]
   part of: protein lipoylation [GO_REF:0000033]
   provides input for step 3 (aim22 lipoate-protein ligase activity) [GO_REF:0000033]
3. lipoate-protein ligase activity, enabled by aim22 [GO_REF:0000050]
   occurs in: mitochondrial matrix [GO_REF:0000111]
   part of: protein lipoylation [GO_REF:0000111]
   is constitutively upstream of step 6 (pda1 pyruvate dehydrogenase (acetyl-transferring) activity) [GO_REF:0000050]; step 5 (lat1 dihydrolipoyllysine-residue acetyltransferase activity) [GO_REF:0000050]; step 4 (kgd2 dihydrolipoyllysine-residue succinyltransferase activity) [GO_REF:0000050]
4. dihydrolipoyllysine-residue succinyltransferase activity, enabled by kgd2 [GO_REF:0000033]
   occurs in: mitochondrial matrix [GO_REF:0000111]
   part of: tricarboxylic acid cycle [GO_REF:0000033, PMID 37164017]
5. dihydrolipoyllysine-residue acetyltransferase activity, enabled by lat1 [GO_REF:0000024, GO_REF:0000033]
   occurs in: mitochondrial matrix [GO_REF:0000111]
   part of: pyruvate decarboxylation to acetyl-CoA [GO_REF:0000033]
6. pyruvate dehydrogenase (acetyl-transferring) activity, enabled by pda1 [GO_REF:0000033]
   occurs in: mitochondrial matrix [GO_REF:0000111]
   part of: pyruvate decarboxylation to acetyl-CoA [GO_REF:0000033]

Gene products: aim22, kgd2, lat1, lip2, lip5, pda1

Model: protein lipoylation (GO:0009249)
could not joint to pathways because has input does not appear as an entity.